Relations of Homo sapiens HNRNPR in Comparative Toxicogenomics Database, through Pathway Commons
This database curates links between chemicals and genes. Its gene-to-gene pairs are inferred by rule, often only because both genes are linked to the same chemical, so the cited papers may not show a direct effect.

HNRNPR has its expression controlled by FGF2 [PMID 37664457]; INS [PMID 28628672]; NOG [PMID 27188386].
HNRNPR has its state changed by ABCB1 [PMID 25728017, 28903495]; ALAD [PMID 16341691, 19515364, 20510440, 28903495, 30025905, 30081045]; ALDH2 [PMID 28212632, 28903495]; BACH1 [PMID 28903495, 36096218]; GCLM [PMID 25728017, 28903495]; GSTT1 [PMID 25728017, 28903495]; HECTD4 [PMID 28212632, 28903495]; MT2A [PMID 22005883, 28903495]; MYL2 [PMID 28212632, 28903495]; OGA; SLC11A2 [PMID 25483413, 28903495]; SLC4A7 [PMID 17687451, 28903495]; STIM1 [PMID 24953315, 28903495]; TRPC1 [PMID 24953315, 28903495]; VDR [PMID 19515364, 20692022, 23433214, 28903495].
HNRNPR is affected by 2,2',4,4'-Tetrabromodiphenyl ether [PMID 31675489]; 2,4-dibromophenyl 2,4,6-tribromophenyl ether [PMID 31675489]; 2-amino-14,16-dimethyloctadecan-3-ol [PMID 32044396]; 3',5'-cyclic UMP; 3-isobutyl-1-methyl-7H-xanthine [PMID 28628672]; 4,4'-sulfonyldiphenol [PMID 34186270]; Arsenic [PMID 25304211]; Arsenic Trioxide [PMID 20458559]; CGP 52608 [PMID 28238834]; Resveratrol [PMID 23557933]; Vincristine [PMID 23649840]; Vitamin E [PMID 19244175]; aristolochic acid A [PMID 33212167]; atrazine [PMID 22378314]; benzo[a]pyrene [PMID 20097212]; bisphenol A [PMID 29275510, 33221593, 34186270, 37567409]; bisphenol F [PMID 28628672]; caffeine [PMID 35688186]; chloropicrin [PMID 26352163]; cobalt dichloride [PMID 19320972, 19376846]; dexamethasone [PMID 28628672]; dorsomorphin [PMID 27188386]; enzyme inhibitor [PMID 23301498]; ethyl methanesulfonate [PMID 23649840]; formaldehyde [PMID 23649840].
HNRNPR is affected by indometacin [PMID 28628672]; ivermectin [PMID 32959892]; lead(0) [PMID 28903495]; mercury dibromide [PMID 26272509, 27188386]; methyl methanesulfonate [PMID 23649840]; ozone [PMID 35430440]; panobinostat [PMID 27188386]; phenylmercury acetate [PMID 26272509, 27188386]; ribonucleotide; sunitinib [PMID 31533062]; testosterone enanthate [PMID 17440010]; trichostatin A [PMID 24935251]; tunicamycin [PMID 22378314]; valproic acid [PMID 21427059, 23179753, 24383497, 24935251, 25192806, 26272509 and 3 more]; vorinostat [PMID 22083351].
HNRNPR is in a complex with RORA.